Leukotriene receptors
Signed pathway graph from Reactome. Organism: Homo sapiens.

- UDP/cycLT receptor:cysLTs is a complex of Leukotriene E4, GPR17
- LTB4 receptor:LTB4 is a complex of Leukotriene B4, LTB4 receptor
- cysLTR:cysteinyl leukotriene is a complex of Leukotriene E4, cysLTR

Genes (2): CYSLTR1, GPR17